One subsystem of iECBD_1354, a genome-scale metabolic model of Escherichia coli 'BL21-Gold(DE3)pLysS AG': 4 reactions and 4 genes.

1. Glyoxalate carboligase, EC 4.1.1.47
   2 Glyoxylate + H+ → 2-Hydroxy-3-oxopropanoate + CO2  (cytosol)
   Genes: ECBD_3150

2. Glycerate kinase, EC 2.7.1.31
   ATP + (R)-Glycerate → 3-Phospho-D-glycerate + ADP + H+  (cytosol)
   Genes: ECBD_3144

3. Glycolate dehydrogenase (NAD), EC 1.1.1.79, 1.1.1.26, 1.1.1.29
   Glyoxylate + H+ + NADH → Glycolate + NAD+  (cytosol)
   Genes: ECBD_0184 or ECBD_2566

4. Glycolate dehydrogenase (NADP), EC 1.1.1.79
   Glyoxylate + H+ + NADPH → Glycolate + NADP+  (cytosol)
   Genes: ECBD_2566 or ECBD_0184

Subsystem: Glyoxylate Metabolism